Possible Homo sapiens genes, matched automatically to the figure's text: HOTAIR, LRP4, LRP6, LRP5, SOST, APC, RUNX2, ATF4

Caption: Process through which exosomes affect osteoblasts. In the canonical pathway, Wnt signaling promotes β-catenin translocation to the nucleus, interacts with TCF/LEF, and stimulates the expression of downstream genes. Macrophage-derived exosome-induced inflammatory cytokines promote SOST expression, and the molecular chaperone LRP4 presents sclerostin to the Wnt coreceptors LRP5/6, thereby promoting inhibition of Wnt/β-catenin signaling by sclerostin. NF-κB inhibits the degradation of β-catenin via miR-150-3p. TNF-α represses the expression of transcription factor Runx2 via E3 ubiquitination ligase. lncRNA Hotair inhibits the nuclear localization of TCF/LEF and β-catenin, thereby suppressing Wnt signaling. miR-155 and miR-23a-5p in exosomes directly repress Runx2 expression, while miR-214 represses activating transcription factor-4 (ATF4) expression. RANK signaling in exosomes triggers RANKL reverse signaling and promotes Runx2 expression.
Paper: Exosome: Function and Application in Inflammatory Bone Diseases. Yingkun Hu, et al. Oxid Med Cell Longev. 2021;2021:6324912. PMC8423581, F4
Pathway figure: Exosome: Function and Application in Inflammatory Bone Diseases
